Caption: Two different hypotheses regarding the biosynthetic pathways for fucoxanthin. (A) Diadinoxanthin hypothesis: β-carotene is converted to fucoxanthin and diatoxanthin from diadinoxanthin; (B) Neoxanthin hypothesis: β-carotene is converted to fucoxanthin and diadinoxanthin from neoxanthin.
Paper: Biosynthetic Pathway and Health Benefits of Fucoxanthin, an Algae-Specific Xanthophyll in Brown Seaweeds. Koji Mikami, et al. Int J Mol Sci. 2013 Jul;14(7):13763-13781. PMC3742216, F4
Pathway figure: Two different hypotheses regarding the biosynthetic pathways for fucoxanthin
